L-threonine biosynthesis in Sulfurisphaera tokodaii (strain DSM 16993 / JCM 10545 / NBRC 100140 / 7) (Sulfolobus tokodaii)

Class: Amino-acid biosynthesis

Sub-pathway: L-threonine from L-aspartate
Step 3 of 5: Homoserine dehydrogenase, gene hom (STK_15190), UniProt F9VNG5, EC 1.1.1.3
  L-aspartate 4-semialdehyde + NADPH + H(+) => L-homoserine + NADP(+) [RHEA:15761] PMID:29636528
  L-aspartate 4-semialdehyde + NADH + H(+) => L-homoserine + NAD(+) [RHEA:15757] PMID:29124164, PMID:29636528, PMID:35835834
  Cofactors: a metal cation
  Regulation: Inhibited by cysteine.
  Evidence for the pathway: curator inference (PMID:35835834)
Step 4 of 5: Homoserine kinase, gene thrB (STK_05050), UniProt Q975A7, EC 2.7.1.39
  L-homoserine + ATP = O-phospho-L-homoserine + ADP + H(+) [RHEA:13985]
  Location: Cytoplasm
  Function: Catalyzes the ATP-dependent phosphorylation of L-homoserine to L-homoserine phosphate.
  Evidence for the pathway: by sequence model
